RHEA:55324: 11-cis-retinol + hexadecanoyl-CoA = 11-cis-retinyl hexadecanoate + CoA

Participants:
- 11-cis-retinol: CHEBI:16302; formula C20H30O, charge 0; SMILES CC1=C(/C=C/C(C)=C/C=C\C(C)=C\CO)C(C)(C)CCC1
- hexadecanoyl-CoA [palmitoyl-CoA(4−)]: CHEBI:57379; formula C37H62N7O17P3S, charge -4; SMILES CCCCCCCCCCCCCCCC(=O)SCCNC(=O)CCNC(=O)[C@H](O)C(C)(C)COP(=O)([O-])OP(=O)([O-])OC[C@H]1O[C@@H](n2cnc3c(N)ncnc32)[C@H](O)[C@@H]1OP(=O)([O-])[O-]
- 11-cis-retinyl hexadecanoate [11-cis-retinyl palmitate]: CHEBI:16254; formula C36H60O2, charge 0; SMILES CCCCCCCCCCCCCCCC(=O)OC/C=C(C)/C=C\C=C(C)\C=C\C1=C(C)CCCC1(C)C
- CoA [coenzyme A(4−)]: CHEBI:57287; formula C21H32N7O16P3S, charge -4; SMILES CC(C)(COP(=O)([O-])OP(=O)([O-])OC[C@H]1O[C@@H](n2cnc3c(N)ncnc32)[C@H](O)[C@@H]1OP(=O)([O-])[O-])[C@@H](O)C(=O)NCCC(=O)NCCS
Reaction SMILES (left to right): CC1=C(/C=C/C(C)=C/C=C\C(C)=C\CO)C(C)(C)CCC1.CCCCCCCCCCCCCCCC(=O)SCCNC(=O)CCNC(=O)[C@H](O)C(C)(C)COP(=O)([O-])OP(=O)([O-])OC[C@H]1O[C@@H](N2C=NC3=C2N=CN=C3N)[C@H](O)[C@@H]1OP(=O)([O-])[O-]>>CCCCCCCCCCCCCCCC(=O)OC/C=C(C)/C=C\C=C(C)\C=C\C1=C(C)CCCC1(C)C.CC(C)(COP(=O)([O-])OP(=O)([O-])OC[C@H]1O[C@@H](N2C=NC3=C2N=CN=C3N)[C@H](O)[C@@H]1OP(=O)([O-])[O-])[C@@H](O)C(=O)NCCC(=O)NCCS
Status: approved, chemically balanced.
Cross-references: KEGG R08381
Specific form of: 11-cis-retinol + a fatty acyl-CoA = 11-cis-retinyl ester + CoA (RHEA:77767)

Enzymes curated in Swiss-Prot (2 proteins, 2 organisms):
- Homo sapiens (Human): AWAT2, Acyl-CoA wax alcohol acyltransferase 2 (Q6E213; physiological direction left-to-right; experimental; PMID:24799687)
- Mus musculus (Mouse): Awat2, Acyl-CoA wax alcohol acyltransferase 2 (Q6E1M8; physiological direction left-to-right; by similarity)

Literature: PMID:24799687
